# UDP-alpha-D-glucose:delphinidin-3-O-beta-D-sambubioside 5-O-glucosyltransferase
KEGG reaction R10295

[Equation]
Delphinidin 3-O-beta-D-sambubioside + UDP-glucose <=> Delphinidin 5-O-beta-D-glucoside 3-O-beta-D-sambubioside + UDP

[Compounds]
  UDP (C00015, C9H14N2O12P2)
  UDP-glucose (C00029, C15H24N2O17P2)
  Delphinidin 3-O-beta-D-sambubioside (C20491, C26H29O16)
  Delphinidin 5-O-beta-D-glucoside 3-O-beta-D-sambubioside (C20494, C32H39O21)

[Substrate-product pairs]
  UDP / UDP-glucose (RC00005)
  Delphinidin 3-O-beta-D-sambubioside / Delphinidin 5-O-beta-D-glucoside 3-O-beta-D-sambubioside (RC00171)

[Pathways]
  Anthocyanin biosynthesis (map00942)

[Enzymes]
  anthocyanin 3-O-sambubioside 5-O-glucosyltransferase (EC 2.4.1.295)
